OVAAL (Homo sapiens): relations recorded in Comparative Toxicogenomics Database

OVAAL is affected by S-(1,2-dichlorovinyl)-L-cysteine [PMID 35811015]; lipopolysaccharide [PMID 35811015].